Caption: Synthesis of axially chiral arylquinazolinones and its reaction pathway [].
Paper: Recent advances in the asymmetric phosphoric acid-catalyzed synthesis of axially chiral compounds. Alemayehu Gashaw Woldegiorgis, et al. Beilstein J Org Chem. 2021;17:2729-2764. PMC8609246, SF25
Pathway figure: Recent advances in the asymmetric phosphoric acid-catalyzed synthesis of axially chiral compounds
